SPIDR: pathway-derived functional interactions
Reactome functional interaction network. Organism: Homo sapiens.

SPIDR acts on [catalysis, same complex, shared input] BLM, RMI1, RMI2, TOP3A.
SPIDR acts on [catalysis] ATM, BARD1, BRCA1, BRCA2, BRIP1, DNA2, EXO1, KAT5, MRE11, NBN, PALB2, RAD50, RAD51, RAD51AP1, RAD51B, RAD51C, RAD51D, RBBP8, SEM1, WRN, XRCC2, XRCC3.
SPIDR is acted on by [expression control] SP1, STAT3.
SPIDR is functionally linked, without direction, to [same complex, same reaction, shared input] FIGNL1, FIRRM.